GPX7: pathway-derived functional interactions
Reactome functional interaction network. Organism: Homo sapiens.

- GPX7 acts on [catalysis] P4HB.
- GPX7 is functionally linked, without direction, to [same complex] ERO1A.